P-cresol degradation in Pseudomonas putida (Arthrobacter siderocapsulatus)

Class: Aromatic compound metabolism

Member: 4-cresol dehydrogenase [hydroxylating] cytochrome c subunit, gene pchC, UniProt P09787
  Function: This is the heme-containing component of the p-cresol methylhydroxylase. It accepts electrons from the flavoprotein subunit.
Member: 4-cresol dehydrogenase [hydroxylating] flavoprotein subunit, gene pchF, UniProt P09788, EC 1.17.9.1
  4-methylphenol + 4 oxidized [azurin] + H2O = 4 reduced [azurin] + 4-hydroxybenzaldehyde + 4 H(+) [RHEA:15141] PMID:3790500
  Cofactors: FAD
  Function: Catalyzes the azurin dependent hydroxylation of the methyl group of 4-methylphenol to form 4-hydroxybenzaldehyde.
